# UDP-glucose:DIBOA 2-D-glucosyltransferase
KEGG reaction R07426

Equation
UDP-glucose + DIBOA <=> UDP + DIBOA-glucoside

Compounds
  UDP (C00015, C9H14N2O12P2)
  UDP-glucose (C00029, C15H24N2O17P2)
  DIBOA (C15770, C8H7NO4)
  DIBOA-glucoside (C15772, C14H17NO9)

Substrate-product pairs
  UDP / UDP-glucose (RC00005)
  DIBOA / DIBOA-glucoside (RC00049)

Pathways
  Benzoxazinoid biosynthesis (map00402)
  Biosynthesis of various plant secondary metabolites (map00999)
  Metabolic pathways (map01100)
  Biosynthesis of secondary metabolites (map01110)

Modules
  Benzoxazinoid biosynthesis, indoleglycerol phosphate => DIMBOA-glucoside (M00952)

Enzymes
  2,4-dihydroxy-7-methoxy-2H-1,4-benzoxazin-3(4H)-one 2-D-glucosyltransferase (EC 2.4.1.202)

Orthologs
  UDP-glucosyltransferase BX8/BX9 (BX8_9, K13227)

Comment
  UDP-glucosyltransferase, bx8, bx9

Cross-references
  RHEA: 33958
